MNXR164920: reaction in the MetaNetX namespace

Reaction: a reduced two electron carrier + (12S)-hydroperoxyandamide = (12S)-hydroxyandamide + Acceptor + H2O
Not balanced or not checked.
Compounds:
- a reduced two electron carrier (MNXM36; metacycM:Donor-H2), H4*, charge 0, SMILES [H][*]([H])([H])[H]
- (12S)-hydroperoxyandamide (MNXM819436; metacycM:CPD-22252), C22H37NO4, charge 0, SMILES CCCCC/C=C\C[C@@H](/C=C/C=C\C/C=C\CCCC(=O)NCCO)OO
- (12S)-hydroxyandamide (MNXM819437; metacycM:CPD-22253), C22H37NO3, charge 0, SMILES CCCCC/C=C\C[C@H](O)/C=C/C=C\C/C=C\CCCC(=O)NCCO
- Acceptor (MNXM8975; keggC:C00028)
- H2O (WATER; mnx:WATER), H2O, charge 0, SMILES [H]O[H]

The same reaction in each source database:
- MetaCyc RXN-20573: (12S)-hydroperoxyandamide + a reduced two electron carrier => (12S)-hydroxyandamide + H2O + an oxidized electron carrier
